Organism: Homo sapiens
Source: Raredon 2019

Ligand -> receptor pairs (+ joins subunits):
ADM -> CALCRL
ADM -> RAMP2
AGT -> LRP2
EDN1 -> EDNRA
PLAT -> LRP1
PLAU -> LRP1
PLAU -> PLAUR
TFPI -> LRP1
TFPI -> VLDLR
F8 -> LRP1
AGT -> AGTR1

Ligand-side genes: ADM (Pro-adrenomedullin); AGT (Angiotensinogen); EDN1 (Endothelin-1); F8 (Coagulation factor VIII); PLAT (Tissue-type plasminogen activator); PLAU (Urokinase-type plasminogen activator); TFPI (Tissue factor pathway inhibitor)
Receptor genes: AGTR1 (Type-1 angiotensin II receptor); CALCRL (Calcitonin gene-related peptide type 1 receptor); EDNRA (Endothelin-1 receptor); LRP1 (Prolow-density lipoprotein receptor-related protein 1); LRP2 (Low-density lipoprotein receptor-related protein 2); PLAUR (Urokinase plasminogen activator surface receptor); RAMP2 (Receptor activity-modifying protein 2); VLDLR (Very low-density lipoprotein receptor)

Signalling family: Vasoactive